A KEGG ortholog group

This ortholog is small nucleolar RNA SNORD90.
KEGG ortholog K26474
Symbol: SNORD90

## Genes in model organisms
  Homo sapiens (human): SNORD90
  Mus musculus (house mouse): Snord90
  Rattus norvegicus (rat): Snord90
